Organism: Homo sapiens

Regulation collected from pathway and interaction resources:
1. FGF2 (Fibroblast growth factor 2) activates [this gene product] [CellTalkDB, EMBRACE, Fantom5, HPMR, ICELLNET, Lit-BM-17, Ramilowski2015, Wang, connectomeDB2020, iTALK; PMID 9012653, 9556568, 8609172, 8621465, 16982797, 20382221]
2. PRKCA (Protein kinase C alpha type) activates [this gene product] [Adhesome, HPRD, PhosphoPoint, PhosphoSite, SIGNOR, Wang, iPTMnet, phosphoELM; PMID 11916978, 12571249, 14670076, 9556568, 12377772]
3. PRKCD (Protein kinase C delta type) activates [this gene product] [HPRD, HPRD-phos, NCI-PID, PhosphoPoint, PhosphoSite, SIGNOR, Wang, iPTMnet, phosphoELM; PMID 11916978, 9556568, 12377772, 16141413]
4. MDK (Midkine) acts on [this gene product] [CellChatDB, CellTalkDB, Cellinker, EMBRACE, Fantom5, HPRD, ICELLNET, Ramilowski2015, SPIKE, STRING, connectomeDB2020, iTALK; PMID 8621465, 28356350, 16713569]
5. SRC (Proto-oncogene tyrosine-protein kinase Src) acts on [this gene product] [PhosphoSite, REACH, Sparser, iPTMnet; PMID 23063127, 23453597, 25219541]
6. CXCL12 (Stromal cell-derived factor 1) acts on [this gene product] [Baccin2019, CellTalkDB, EMBRACE, Fantom5, STRING, iTALK; PMID 19695308, 32196115]
7. FN1 (Fibronectin) activates [this gene product] [CellChatDB, Cellinker, KEGG, SIGNOR, Wang; PMID 27235146, 23290138]
8. PTN (Pleiotrophin) acts on [this gene product] [CellChatDB, Cellinker; PMID 25620911, 28356350]
9. RSPO3 (R-spondin-3) activates [this gene product] [CellTalkDB, Cellinker, EMBRACE, Fantom5, ICELLNET, Ramilowski2015, SIGNOR, STRING, connectomeDB2020, iTALK; PMID 24275095, 21397842]
10. TFPI (Tissue factor pathway inhibitor) acts on [this gene product] [CellTalkDB, EMBRACE, Fantom5, ICELLNET, STRING, iTALK; PMID 32196115, 8621465]
11. THBS1 (Thrombospondin-1) activates [this gene product] [CellChatDB, CellTalkDB, Fantom5, ICELLNET, STRING, Wang, connectomeDB2020, iTALK; PMID 32196115, 17879962]
12. TNC (Tenascin) activates [this gene product] [CellChatDB, CellTalkDB, EMBRACE, Fantom5, ICELLNET, STRING, Wang, iTALK; PMID 19723805, 11731446]
13. ADAM12 (Disintegrin and metalloproteinase domain-containing protein 12) activates [this gene product] [Adhesome, CellTalkDB, EMBRACE, Fantom5, HPMR, Ramilowski2015, SIGNOR, STRING, Wang, connectomeDB2020, iTALK; PMID 12509413]
14. ANGPTL4 (Angiopoietin-related protein 4) acts on [this gene product] [CellChatDB, Cellinker; PMID 29017031]
15. CASK (Peripheral plasma membrane protein CASK) acts on [this gene product] [HPRD, LMPID, PDZBase, PhosphoPoint; PMID 9660868]
16. CCL5 (C-C motif chemokine 5) acts on [this gene product] [CellTalkDB, Cellinker, Fantom5, HPRD, ICELLNET, Ramilowski2015, STRING, connectomeDB2020, iTALK; PMID 14637022]
17. CCN1 (CCN family member 1) acts on [this gene product] [Baccin2019, ICELLNET, connectomeDB2020; PMID 16275757]
18. CXCL10 (C-X-C motif chemokine 10) acts on [this gene product] [CellTalkDB, Cellinker, EMBRACE, Fantom5, Ramilowski2015, STRING, connectomeDB2020, iTALK; PMID 20484822]
19. FGF6 (Fibroblast growth factor 6) acts on [this gene product] [CellTalkDB, EMBRACE, Fantom5, STRING, iTALK; PMID 32196115]
20. FGFR1 (Fibroblast growth factor receptor 1) acts on [this gene product] [Cellinker; PMID 23970415]
21. FGFR2 (Fibroblast growth factor receptor 2) acts on [this gene product] [Cellinker; PMID 23970415]
22. FGFR3 (Fibroblast growth factor receptor 3) acts on [this gene product] [Cellinker; PMID 23970415]
23. FGFR4 (Fibroblast growth factor receptor 4) acts on [this gene product] [Cellinker; PMID 23970415]
24. FYN (Tyrosine-protein kinase Fyn) activates [this gene product] [Adhesome, Wang; PMID 9952400]
25. LAMA1 (Laminin subunit alpha-1) acts on [this gene product] [CellTalkDB, EMBRACE, Fantom5, STRING, iTALK; PMID 32196115]
26. RSPO2 (R-spondin-2) activates [this gene product] [SIGNOR; PMID 21397842]
27. TGM2 (Protein-glutamine gamma-glutamyltransferase 2) acts on [this gene product] [CellTalkDB, Cellinker, EMBRACE, Fantom5, Ramilowski2015, STRING, connectomeDB2020, iTALK; PMID 23499501]
28. VTN (Vitronectin) acts on [this gene product] [ICELLNET; PMID 14681059]
29. Signalling regulators without a cited paper, each activates [this gene product]: COL11A1, COL11A2, COL3A1, COL5A1, COL5A2, COL5A3, F2, MMP9, PLG, PRKCE, PRKCQ, PRKD1 [Wang]; COL1A1, COL1A2, COL2A1, COL4A1, COL4A2, COL4A4, COL4A6, COL6A1, COL6A2, COL6A3, COL6A6, COMP, THBS2, THBS3, THBS4, TNN, TNR, TNXB [CellChatDB, Wang]; PRG4, SEPTIN9 [KEGG]
30. Signalling regulators without a cited paper, each acts on [this gene product]: COL4A3, COL4A5, COL6A5, COL9A1, COL9A2, COL9A3 [CellChatDB]
31. NFKB1 complex induces transcription of [this gene product] [ExTRI, NTNU.Curated; PMID 10329676, 16319082, 23576453]
32. NFKB1+NFKB2 complex induces transcription of [this gene product] [ExTRI, NTNU.Curated; PMID 10329676, 16319082, 23576453]
33. NFKB1+REL complex induces transcription of [this gene product] [ExTRI, NTNU.Curated; PMID 10329676, 16319082, 23576453]
34. NFKB1+RELA complex induces transcription of [this gene product] [ExTRI, NTNU.Curated; PMID 10329676, 16319082, 23576453]
35. NFKB1+RELB complex induces transcription of [this gene product] [ExTRI, NTNU.Curated; PMID 10329676, 16319082, 23576453]
36. NFKB2 complex induces transcription of [this gene product] [ExTRI, NTNU.Curated; PMID 10329676, 16319082, 23576453]
37. NFKB2+REL complex induces transcription of [this gene product] [ExTRI, NTNU.Curated; PMID 10329676, 16319082, 23576453]
38. NFKB2+RELA complex induces transcription of [this gene product] [ExTRI, NTNU.Curated; PMID 10329676, 16319082, 23576453]
39. NFKB2+RELB complex induces transcription of [this gene product] [ExTRI, NTNU.Curated; PMID 10329676, 16319082, 23576453]
40. REL complex induces transcription of [this gene product] [ExTRI, NTNU.Curated; PMID 10329676, 16319082, 23576453]
41. RELA complex induces transcription of [this gene product] [ExTRI, NTNU.Curated; PMID 10329676, 16319082, 23576453]
42. RELA+RELB complex induces transcription of [this gene product] [ExTRI, NTNU.Curated; PMID 10329676, 16319082, 23576453]
43. RELB complex induces transcription of [this gene product] [ExTRI, NTNU.Curated; PMID 10329676, 16319082, 23576453]
44. REL+RELA complex induces transcription of [this gene product] [ExTRI, NTNU.Curated; PMID 10329676, 16319082, 23576453]
45. REL+RELB complex induces transcription of [this gene product] [ExTRI, NTNU.Curated; PMID 10329676, 16319082, 23576453]
46. AR (Androgen receptor) regulates transcription of [this gene product] [HTRIdb; PMID 20610535]
47. POU2F1 (POU domain, class 2, transcription factor 1) induces transcription of [this gene product] [GEREDB, TRRUST, DoRothEA confidence D; PMID 19212692]
48. RELA (Transcription factor p65) induces transcription of [this gene product] [ExTRI, NTNU.Curated; PMID 23576453]
49. hsa-miR-1-3p targets the mRNA of [this gene product] [miRecords; PMID 15685193]
50. hsa-miR-18a-5p targets the mRNA of [this gene product] [miRTarBase; PMID 25089138]
51. Small molecules without a cited paper, each acts on [this gene product]: 135565923 [CancerDrugsDB]
52. Phosphorylation at Ser179 by PRKCD [HPRD, KEA, NCI-PID, PhosphoSite, SIGNOR, phosphoELM; PMID 11916978, 9556568, 12377772, 16141413]; PRKCA [HPRD, KEA, PhosphoSite, SIGNOR, phosphoELM; PMID 11916978, 12377772, 9556568]
53. Phosphorylation at Tyr180 by SRC [PhosphoSite, REACH, Sparser; PMID 23453597, 25219541]
54. Phosphorylation at Tyr197 by SRC [PhosphoSite]
55. Binding partners, no direction known: ACTN1 [Adhesome, Wang; PMID 12493766]; DNM2 [Adhesome, Wang; PMID 15694365]; EZR [Adhesome, Wang; PMID 10704377]; GIPC1 [HPRD, SPIKE; PMID 10911369]; SDC2 [DIP, IntAct; PMID 18093920]; [this gene product] [DIP, HINT, HPRD, Lit-BM-17; PMID 18093920, 11456484, 12842047, 9582338]; SDCBP [Adhesome, ELM, HINT, HPRD, LMPID, Wang; PMID 12241528, 9391086, 12679023, 12842047, 16533050]; SGTA [HuRI, IntAct; PMID 25416956, 32296183]; TGFB1I1 [Adhesome, HPRD, SPIKE; PMID 11805099, 16713569]

Intercellular roles and location: adhesion, cell adhesion, cell surface, cell surface ligand, extracellular, intracellular, ligand regulator, matrix adhesion, plasma membrane, plasma membrane transmembrane, receptor regulator, secreted, transmembrane, transmembrane predicted
NetPath pathways: Epidermal growth factor receptor (EGFR)

Target: SDC4
Identifier: P31431
Protein name: Syndecan-4